NRP2-VEGFC complex

Organism: Homo sapiens

Subunits
Neuropilin-2 (NRP2, UniProt O60462). High affinity receptor for semaphorins 3C, 3F, VEGF-165 and VEGF-145 isoforms of VEGF, and the PLGF-2 isoform of PGF.
Vascular endothelial growth factor C (VEGFC, UniProt P49767). Growth factor active in angiogenesis, and endothelial cell growth, stimulating their proliferation and migration and also has effects on the permeability of blood vessels. May function in angiogenesis of the venous and lymphatic vascular systems during embryogenesis, and also in the maintenance of differentiated lymphatic endothelium in adults. Binds and activates VEGFR-2 (KDR/FLK1) and VEGFR-3 (FLT4) receptors.